Organism: Homo sapiens
Category: Signaling

## Description
Sphingosine‑1‑phosphate (S1P) is a potent bioactive lipid mediator synthesized intracellularly by the phosphorylation of sphingosine by sphingosine kinases SphK1 and SphK2 at the plasma membrane and is then exported via spinster 2 (SPNS2) and various ATP‑binding cassette (ABC) transporters to the extracellular space, where it binds to five high‑affinity G protein‑coupled receptors (S1PR1–5) on the cell surface. Upon ligand engagement, S1PR1 couples exclusively to Gα_i proteins, inhibiting adenylyl cyclase and thereby reducing intracellular cAMP levels, while liberating Gβγ subunits that activate phosphoinositide 3‑kinase (PI3K) and Rac1 as well as the Ras/MAPK cascade to drive cell survival, proliferation, and directed migration. In sharp contrast, S1PR2 preferentially engages Gα_12/13 heterotrimers to recruit Rho‑specific guanine nucleotide exchange factors—including p115‑RhoGEF, LARG, and PRG—catalyzing RhoA activation and consequent actin cytoskeleton rearrangement that modulates cell contraction, vascular tone, and can antagonize Rac‑dependent migration; under certain conditions, S1PR2 can also signal via Gα_i and Gα_q. Meanwhile, S1PR3 exhibits promiscuous coupling to Gα_i, Gα_q, and Gα_12/13, wherein Gα_q‑mediated activation of phospholipase Cβ hydrolyzes PIP₂ into IP₃ and DAG to elevate intracellular Ca²⁺ and activate protein kinase C, Gα_12/13‑driven signaling stimulates RhoA‑dependent stress fiber formation, and Gα_i‑triggered PI3K/Akt signaling supports proliferation and survival. Through these receptor‑specific G protein couplings—spanning cAMP suppression, Ca²⁺ mobilization, PKC activation, Rho GTPase–driven cytoskeletal remodeling, and PI3K/Akt and MAPK pathways—S1P orchestrates context‑dependent outcomes such as migration, proliferation, contraction, or cytoskeletal organization in a finely tuned manner.

## Proteins
Transforming protein RhoA (RHOA, P61586); NF-kappa-B inhibitor alpha (NFKBIA, P25963); RAF1

## Genes in the diagram
ROCK2, S1PR5, GNA13, GNA12, ROCK1, PTEN, NFKB1, S1PR4, S1PR3, S1PR2, S1PR1, GNAQ, PLCB2, PLCB3, PLCB4, PRKCG, PRKCB, PRKCA, GNAI2, GNAI3, PIK3CB, PIK3CD, PIK3R1, PIK3R2, PIK3R3, PDPK1, AKT1, NOS3, RAC2, RAC3, HRAS, NRAS, RAF1, MAP2K2, MAPK1, MAPK3, PLCB1, GNAI1, PIK3CA, RAC1, KRAS, MAP2K1

## Compounds and other labels in the diagram
Calcium; Cell survival; Inositol 1,4,5-trisphosphate; Magnesium; Nitric oxide; Phosphate; Phosphatidylinositol-3,4,5-trisphosphate; Proliferation; Sphingosine 1-phosphate

## References
PMID 24459205, PMID 37852968, PMID 29149079, PMID 29498184, PMID 12427546, PMID 14702039, PMID 11705398, PMID 7791744, PMID 15489334

Pathway: Sphingolipid Signaling (Receptor) (SMP0524344, PW552332)